KCTD13 (Homo sapiens): relations recorded in Comparative Toxicogenomics Database
Pathway Commons computed the links between genes from records about chemicals. Many just mean that two genes share a chemical or a treatment in the cited papers.

KCTD13 is affected by 17beta-estradiol [PMID 31614463]; CGP 52608 [PMID 28238834]; N(alpha)-methyl-L-tryptophan [PMID 31054353]; aristolochic acid A [PMID 33212167]; atrazine [PMID 22378314]; benzo[a]pyrene [PMID 27901495]; cyclosporin A [PMID 25562108]; hydrogen peroxide [PMID 21179406]; iron dichloride [PMID 35984750]; leflunomide [PMID 28988120]; nickel sulfate [PMID 22714537]; paracetamol [PMID 22230336, 33387578]; perfluorononanoic acid [PMID 32588087]; quercetin [PMID 21632981]; silicon dioxide [PMID 25895662]; sodium arsenite [PMID 22714537]; sunitinib [PMID 31533062]; urethane [PMID 28818685]; valproic acid [PMID 25979313].
KCTD13 is in a complex with RORA.